Pathway: tetrahydrofolate interconversion
Organism: Cytophaga hutchinsonii (strain ATCC 33406 / DSM 1761 / CIP 103989 / NBRC 15051 / NCIMB 9469 / D465)

Class: One-carbon metabolism

Member: Bifunctional protein FolD, gene folD (CHU_1716), UniProt Q11UD1, EC 1.5.1.5, 3.5.4.9
  (6R)-5,10-methylene-5,6,7,8-tetrahydrofolate + NADP(+) = (6R)-5,10-methenyltetrahydrofolate + NADPH [RHEA:22812]
  (6R)-5,10-methenyltetrahydrofolate + H2O = (6R)-10-formyltetrahydrofolate + H(+) [RHEA:23700]
  Evidence for the pathway: by sequence model
Member: Serine hydroxymethyltransferase, gene glyA (CHU_3633), UniProt Q11NZ7, EC 2.1.2.1
  (6R)-5,10-methylene-5,6,7,8-tetrahydrofolate + glycine + H2O = (6S)-5,6,7,8-tetrahydrofolate + L-serine [RHEA:15481]
  Cofactors: pyridoxal 5'-phosphate
  Location: Cytoplasm
  Evidence for the pathway: by sequence model
